YDL085C-A (SGD:S000007588)
GO-CAM causal activity model. Organism: Saccharomyces cerevisiae S288C.

Annotated activities:
- YDL085C-A has protein binding; part of protein metabolic process [direct assay: PMID 31659041]
Other statements:
- YDL085C-A (located in cytoplasm) [high throughput direct assay: PMID 14562095]
- YDL085C-A (located in nucleus) [high throughput direct assay: PMID 14562095]